# trpE to aroE operon

Organism: Bacillus subtilis 168
Source: SubtiWiki

Genes in order:
1. trpE (BSU_22680): anthranilate synthase (subunit I)
2. trpD (BSU_22670): anthranilate phosphoribosyltransferase
3. trpC (BSU_22660): indole-3-glycerol-phosphate synthase
4. trpF (BSU_22650): phosphoribosylanthranilate isomerase
5. trpB (BSU_22640): tryptophan synthase (beta subunit)
6. trpA (BSU_22630): tryptophan synthase (alpha subunit)
7. hisC (BSU_22620): histidinol-phosphate aminotransferase / tyrosine and phenylalanine aminotransferase
8. tyrA (BSU_22610): prephenate dehydrogenase
9. aroE (BSU_22600): 5-enolpyruvyl-shikimate-3-phosphate (EPSP) synthase

Transcription termination: mtrB
